Organism: Corynebacterium glutamicum (strain R)

Sub-pathway: L-isoleucine from 2-oxobutanoate
Step 2 of 4: Ketol-acid reductoisomerase (NADP(+)), gene ilvC (cgR_1349), UniProt A4QDN4, EC 1.1.1.86
  (2R)-2,3-dihydroxy-3-methylbutanoate + NADP(+) = (2S)-2-acetolactate + NADPH + H(+) [RHEA:22068]
  (2R,3R)-2,3-dihydroxy-3-methylpentanoate + NADP(+) = (S)-2-ethyl-2-hydroxy-3-oxobutanoate + NADPH + H(+) [RHEA:13493]
  Cofactors: Mg(2+)
  Evidence for the pathway: by sequence model
Step 3 of 4: Dihydroxy-acid dehydratase, gene ilvD (cgR_1344), UniProt A4QDM9, EC 4.2.1.9
  (2R)-2,3-dihydroxy-3-methylbutanoate => 3-methyl-2-oxobutanoate + H2O [RHEA:24809]
  (2R,3R)-2,3-dihydroxy-3-methylpentanoate => (S)-3-methyl-2-oxopentanoate + H2O [RHEA:27694]
  Cofactors: [2Fe-2S] cluster, Mg(2+)
  Function: Functions in the biosynthesis of branched-chain amino acids. Catalyzes the dehydration of (2R,3R)-2,3-dihydroxy-3-methylpentanoate (2,3-dihydroxy-3-methylvalerate) into 2-oxo-3-methylpentanoate (2-oxo-3-methylvalerate) and of (2R)-2,3-dihydroxy-3-methylbutanoate (2,3-dihydroxyisovalerate) into 2-oxo-3-methylbutanoate (2-oxoisovalerate), the penultimate precursor to L-isoleucine and L-valine, respectively.
  Evidence for the pathway: by sequence model

Pathway: L-isoleucine biosynthesis (amino-acid biosynthesis) in Corynebacterium glutamicum (strain R).
